Organism: Homo sapiens

Receptors in cell-cell communication lists:
1. EDNRB (Endothelin receptor type B): listed by Kirouac 2010

Ligand: endothelin 3 (EDN3)